# Desvenlafaxine succinate (USAN)
KEGG drug D02570
Also called: Desvenlafaxine succinate hydrate (JAN); Desvenlafaxine succinate monohydrate; Pristiq (TN)

Properties
- Formula: C16H25NO2. C4H6O4. H2O
- Exact mass: 399.2257
- Mol weight: 399.48

Efficacy
- Antidepressant, Serotonin-noradrenaline reuptake inhibitor (SNRI)

Diseases
- Major depressive disorder

Targets
- SLC6A4 (HTT)
- SLC6A2 (NAT1)

Pathways of the targets
- Synaptic vesicle cycle (hsa04721)
- Serotonergic synapse (hsa04726)

Metabolism
- Enzyme: CYP3A4, UGT

Class
- Neuropsychiatric agent
- DG01658  Serotonin and norepinephrine reuptake inhibitor (SNRI)
- Metabolizing enzyme substrate
- DG01633  CYP3A/CYP3A4 substrate
- DG02913  CYP3A4 substrate
- DG02924  UGT substrate

Products
- DESVENLAFAXINE (A-S Medication Solutions), DESVENLAFAXINE (A-S Medication Solutions), DESVENLAFAXINE (A-S Medication Solutions), DESVENLAFAXINE (A-S Medication Solutions), DESVENLAFAXINE (A-S Medication Solutions), DESVENLAFAXINE (A-S Medication Solutions), DESVENLAFAXINE (Actavis Pharma), DESVENLAFAXINE (Advagen Pharma), DESVENLAFAXINE (Alembic Pharmaceuticals Limited), DESVENLAFAXINE (American Health Packaging), DESVENLAFAXINE (Breckenridge Pharmaceutical), DESVENLAFAXINE (Bryant Ranch Prepack), DESVENLAFAXINE (Bryant Ranch Prepack), DESVENLAFAXINE (Bryant Ranch Prepack), DESVENLAFAXINE (Bryant Ranch Prepack), DESVENLAFAXINE (Bryant Ranch Prepack), DESVENLAFAXINE (Bryant Ranch Prepack), DESVENLAFAXINE (Bryant Ranch Prepack), DESVENLAFAXINE (Bryant Ranch Prepack), DESVENLAFAXINE (Bryant Ranch Prepack), DESVENLAFAXINE (Bryant Ranch Prepack), DESVENLAFAXINE (Bryant Ranch Prepack), DESVENLAFAXINE (Coupler LLC), DESVENLAFAXINE (DIRECT RX), DESVENLAFAXINE (Hikma Pharmaceuticals USA), DESVENLAFAXINE (Marlex Pharmaceuticals), DESVENLAFAXINE (NorthStar Rx LLC), DESVENLAFAXINE (NuCare Pharmaceuticals), DESVENLAFAXINE (Preferred Pharmaceutical), DESVENLAFAXINE (Preferred Pharmaceuticals), DESVENLAFAXINE (Preferred Pharmaceuticals), DESVENLAFAXINE (Proficient Rx LP), DESVENLAFAXINE (Slate Run Pharmaceuticals), DESVENLAFAXINE ER (Direct_Rx), DESVENLAFAXINE ER (Direct_rx), DESVENLAFAXINE SUCCINATE (A-S Medication Solutions), DESVENLAFAXINE SUCCINATE (A-S Medication Solutions), DESVENLAFAXINE SUCCINATE (Bryant Ranch Prepack), DESVENLAFAXINE SUCCINATE (Bryant Ranch Prepack), DESVENLAFAXINE SUCCINATE (Bryant Ranch Prepack), DESVENLAFAXINE SUCCINATE (Lupin Pharmaceuticals), DESVENLAFAXINE SUCCINATE (Macleods Pharmaceuticals Limited), DESVENLAFAXINE SUCCINATE (Preferred Pharmaceuticals)

Classification
- Anatomical Therapeutic Chemical (ATC) classification > N NERVOUS SYSTEM > N06 PSYCHOANALEPTICS > N06A ANTIDEPRESSANTS > N06AX Other antidepressants > N06AX23 Desvenlafaxine
- USP drug classification > Antidepressants > SSRIs/SNRIs (Selective Serotonin Reuptake Inhibitors/Serotonin and Norepinephrine Reuptake Inhibitors) > Desvenlafaxine
- Drug groups > Neuropsychiatric agent > DG01658  Serotonin and norepinephrine reuptake inhibitor (SNRI) > DG00963  Desvenlafaxine
- Drug groups > Metabolizing enzyme substrate > DG01633  CYP3A/CYP3A4 substrate > DG02913  CYP3A4 substrate > DG00963  Desvenlafaxine
- Drug groups > Metabolizing enzyme substrate > DG02924  UGT substrate > DG00963  Desvenlafaxine
- Target-based classification of drugs > Transporters > Solute carrier family > SLC6 > SLC6A2 (NAT1)
- Target-based classification of drugs > Transporters > Solute carrier family > SLC6 > SLC6A4 (HTT)
- New drug approvals in the USA [br08319.html] > New molecular entities and new therapeutic biological products
- New drug approvals in the USA, Europe and Japan [br08328.html] > Approval dates by FDA, EMA and PMDA
- Drug metabolizing enzymes and transporters [br08309.html] > Drug metabolizing enzymes

Comment
- Treatment of major depressive disorder
- ATC code: N06AX23
- Chemical structure group: DG00963
- Product (DG00963): D07793<US> D02570<US>

Cross-references
- CAS: 386750-22-7
- PubChem: 17396741
- LigandBox: D02570
